MNXR119115: phospholipase A2

Reaction: (9Z)-octadecenoate (MNXM1364393) + H(+) (MNXM1) + 1-(9Z-octadecenoyl)-sn-glycero-3-phosphate (MNXM734215) = 1,2-di-(9Z-octadecenoyl)-sn-glycero-3-phosphate (MNXM737147) + H2O (WATER)
Mass and charge balanced.
Compounds:
- (9Z)-octadecenoate (MNXM1364393; chebi:30823), C18H33O2, charge -1, SMILES CCCCCCCC/C=C\CCCCCCCC(=O)[O-]
- H(+) (MNXM1; mnx:PROTON), H, charge 1, SMILES [H+]
- 1-(9Z-octadecenoyl)-sn-glycero-3-phosphate (MNXM734215; chebi:74544), C21H39O7P, charge -2, SMILES CCCCCCCC/C=C\CCCCCCCC(=O)OC[C@@H](O)COP(=O)([O-])[O-]
- 1,2-di-(9Z-octadecenoyl)-sn-glycero-3-phosphate (MNXM737147; chebi:74546), C39H71O8P, charge -2, SMILES CCCCCCCC/C=C\CCCCCCCC(=O)OC[C@H](COP(=O)([O-])[O-])OC(=O)CCCCCCC/C=C\CCCCCCCC
- H2O (WATER; mnx:WATER), H2O, charge 0, SMILES [H]O[H]
EC numbers: 3.1.1.4 (phospholipase A2)

The same reaction in each source database:
- MetaCyc RXN-15068 (phospholipase A2): bisoleoyl phosphatidate + H2O => 1-oleoyl-sn-glycerol 3-phosphate + oleate + H+
